Possible Homo sapiens genes, matched automatically to the figure's text: CD4, APCS, GZMB, IFNG, IL21

Caption: mRNA vaccine-mediated immune response. mRNA therapeutics involves three critical stages: synthesis, intracellular processing, and immune activationFirst, in vitro-transcribed mRNA is packaged into delivery vehicles, such as lipid nanoparticles, and internalized by APCs. Upon endosomal escape, the mRNA reaches the cytoplasm, where ribosomes translate it into target antigens. These endogenous antigens are processed by the proteasome, loaded onto major histocompatibility complex (MHC) class I molecules, and presented to cytotoxic T cells (CD8+ T cells), triggering cellular immunity. Alternatively, the secreted antigens are taken up by APCs, degraded in endosomes, and displayed via MHC class II to helper T cells (CD4+ T cells). This pathway stimulates B cells to produce neutralizing antibodies, completing the humoral immune response. Together, these mechanisms enable mRNA drugs to elicit robust and adaptive immune protection
Paper: mRNA therapeutics: Transforming medicine through innovation in design, delivery, and disease treatment. Mark Akinola Ige, et al. Mol Ther Nucleic Acids. 2025 Dec 09;36(4). PMC12590236, F3
Pathway figure: mRNA vaccine-mediated immune response
